9,10-dimethylanthracene
Rattus norvegicus, Comparative Toxicogenomics Database, MeSH C029126

9,10-dimethylanthracene binds to protein:
- Ahr (PMID 3024361)

Effects on cell and tissue processes:
- 9,10-dimethylanthracene results in decreased gap junction channel activity, in Liver, Epithelial Cells, Cell Line (PMID 26023933)
- Resveratrol inhibits the reaction [9,10-dimethylanthracene results in decreased gap junction channel activity], in Liver, Epithelial Cells, Cell Line (PMID 26023933)
- tricyclodecane-9-yl-xanthogenate inhibits the reaction [9,10-dimethylanthracene results in decreased gap junction channel activity], in Liver, Epithelial Cells, Cell Line (PMID 26023933)
